N1-citryl-N4-acetyl-N4-hydroxy-1-aminopropane synthase
KEGG ortholog K28695
Symbol: rhbC
EC: 6.3.2.-

Reactions catalysed
- N4-Acetyl-N4-hydroxy-1-aminopropane + Citrate + ATP <=> N1-Citryl-N4-acetyl-N4-hydroxy-1-aminopropane + Diphosphate + AMP (R13595)

Pathways
- Biosynthesis of various siderophores (map00975)
- Metabolic pathways (map01100)
- Biosynthesis of secondary metabolites (map01110)

Modules
- Schizokinen biosynthesis, glutamate => schizokinen (M01054)

Cross-references
- COG: COG4264

References
- Lynch D et al. Genetic organization of the region encoding regulation, biosynthesis, and  transport of rhizobactin 1021, a siderophore produced by Sinorhizobium meliloti. J Bacteriol 183:2576-85 (2001)
